isoeugenol
Rattus norvegicus, Comparative Toxicogenomics Database, MeSH C036643

Isoeugenol binds to protein:
- Ar (PMID 14565775)

Effects on cell and tissue processes:
- [Plant Extracts affects metabolic process] which results in decreased abundance of isoeugenol, in Serum (PMID 34089294)
